BTBD2: innate immunity interactions
Curated in InnateDB. Organism: Homo sapiens.

- CUL3 physically associates with BTBD2 (physical association). anti tag coimmunoprecipitation, epithelial cell, embryonic kidney cell line, PMID 21145461